Ube2ql1 (MGI:MGI:1924230)
Organism: Mus musculus
Type: Gene Ontology causal activity model

Annotated activities:
- Ube2ql1 has ubiquitin conjugating enzyme activity [sequence orthology: GO_REF:0000008]